Isoprenoid biosynthesis pathway
Biological Properties of Sandalwood Oil and Microbial Synthesis of Its Major Sesquiterpenoids. Xiaoguang Yan, et al. Biomolecules. 2024 Aug;14(8). PMC11352278, F2

Isoprenoid biosynthesis pathway. The MVA pathway (Left). Enzymes: Erg10, acetoacetyl-CoA thiolase; Erg13, 3-hydroxy-3-methylglutaryl-CoA synthase; Hmg1/2, 3-hydroxy-3-methylglutaryl-CoA reductase; Erg12, mevalonate kinase; Erg8, phosphomevalonate kinase; Erg19, mevalonate diphosphate decarboxylase; Idi, isopentenyl diphosphate isomerase. The MEP pathway (Right). Enzymes: Dxs, 1-deoxy-D-xylulose-5-phosphate synthase; Dxr, 1-deoxy-D-xylulose 5-phosphate reductoisomerase; IspD, 4-diphosphocytidyl-2-C-methyl-D-erythritol synthase; IspE, 4-diphosphocytidyl-2-C-methylerythritol kinase; IspF, 2-C-methyl-D-erythritol 2,4-cyclodiphosphate synthase; IspG, 4-hydroxy-3-methylbut-2-en-1-yl diphosphate synthase; IspH, 1-hydroxy-2-methyl-butenyl 4-diphosphate reductase
